Pathway: tricarboxylic acid cycle
Organism: Exiguobacterium artemiae (strain DSM 17290 / CCUG 55495 / CIP 109462 / JCM 13490 / 255-15) (Exiguobacterium sibiricum)

Class: Carbohydrate metabolism

Sub-pathway: oxaloacetate from (S)-malate (quinone route)
Step 1 of 1: Probable malate:quinone oxidoreductase, gene mqo (Exig_3002), UniProt B1YG64, EC 1.1.5.4
  (S)-malate + a quinone = a quinol + oxaloacetate [RHEA:46012]
  Cofactors: FAD
  Evidence for the pathway: by sequence model

Sub-pathway: succinate from succinyl-CoA (ligase route)
Step 1 of 1: Succinate--CoA ligase [ADP-forming] subunit beta, gene sucC (Exig_1891), UniProt B1YIL7, EC 6.2.1.5
  succinyl-CoA + ADP + phosphate => succinate + ATP + CoA [RHEA:17661]
  succinyl-CoA + GDP + phosphate => GTP + succinate + CoA [RHEA:22120]
  Cofactors: Mg(2+)
  Evidence for the pathway: by sequence model
